Asprosin pathway in the hepatocyte
A state of the art review on the novel mediator asprosin in the metabolic syndrome. Carla Luís, et al. Porto Biomed J. 2020 Nov-Dec;5(6):e108. PMC7732265, F3

Asprosin pathway in the hepatocyte. G-protein-coupled receptors are activated and adenylyl cyclase (AC) synthesizes cAMP from ATP that binds to subunits of PKA, catalytic subunits will be released, will translocate to the nucleus, phosphorylating and subsequently activating the transcription factors. This downstream pathway will enhance the hepatic glucose release. Adapted from Romere et al, 2016.

Automatic matches of the figure's words to Homo sapiens gene names (unchecked): ADCY2, ADCY3, ADCY5, ADCY6, ADCY8, ADCY9, ADCY10, ADCY4, ADCY1, ADCY7, PRKACG, PRKAR1A, PRKAR2A, PRKAR2B, PRKACA, PRKACB, PRKAR1B
